Compound: Kitasamycin tartrate
KEGG compound C13500

## Properties
* Formula: C35H57NO13(R1)(R2). C4H6O6

## Comment
* Same as: D02000

## Cross-references
* CAS: 37280-56-1
* PubChem: 853878
* ChEBI: 34804
* J-GLOBAL: J2.207.189K
